Relations of Homo sapiens ZFR in Comparative Toxicogenomics Database, through Pathway Commons
This database curates links between chemicals and genes. Its gene-to-gene pairs are inferred by rule, often only because both genes are linked to the same chemical, so the cited papers may not show a direct effect.

ZFR has its expression controlled by INS [PMID 28628672]; NOG [PMID 27188386]; PPARA [PMID 19710929].
ZFR has its state changed by AQP7 [PMID 11972053, 32406909]; AQP9 [PMID 11972053, 19341753, 32406909]; AS3MT [PMID 28537708, 32406909]; CTSL [PMID 23968587, 32406909]; GSTO1 [PMID 16930657, 32406909]; OGA; PNP [PMID 12928150, 19248796, 32406909]; SLCO1B1 [PMID 16479312, 32406909].
ZFR is affected by 2,4,6-tribromophenol [PMID 31675489]; 2,4-dibromophenyl 2,4,6-tribromophenyl ether [PMID 31675489]; 2-methylcholine [PMID 21179406]; 3,3',5,5'-tetrabromobisphenol A [PMID 31675489]; 3-isobutyl-1-methyl-7H-xanthine [PMID 28628672]; 4,4'-sulfonyldiphenol [PMID 31945527]; Arsenic [PMID 25304211]; CGP 52608 [PMID 28238834]; Mecamylamine [PMID 12588870]; N(alpha)-methyl-L-tryptophan [PMID 31054353]; Nicotine [PMID 12588870]; all-trans-retinoic acid [PMID 33167477]; aristolochic acid A [PMID 33212167]; arsenite(3-) [PMID 32406909]; benzatropine [PMID 34122009]; benzo[a]pyrene diol epoxide I [PMID 19150397, 26238291]; bisphenol A [PMID 21786754, 26063408, 30903817, 31675489]; bisphenol F [PMID 28628672, 34186270]; cadmium dichloride [PMID 26472689]; cannabidiol [PMID 34122009]; cyclosporin A [PMID 25562108]; decabromodiphenyl ether [PMID 31675489]; dexamethasone [PMID 28628672]; dorsomorphin [PMID 27188386]; enzyme inhibitor [PMID 23301498].
ZFR is affected by fonofos [PMID 22847954]; geldanamycin [PMID 26705709]; haloperidol [PMID 34122009]; hydralazine [PMID 17183730]; indometacin [PMID 28628672]; ivermectin [PMID 32959892]; levonorgestrel [PMID 19074003]; methylmercury chloride [PMID 23179753, 26272509]; parathion [PMID 22847954]; pirinixic acid [PMID 19710929]; progesterone [PMID 18037150]; ribonucleotide; sodium arsenite [PMID 28595984, 34032870]; succimer [PMID 26378955]; terbufos [PMID 22847954]; testosterone undecanoate [PMID 19074003]; torcetrapib [PMID 23228038]; trichostatin A [PMID 24935251, 26272509, 27188386, 28542535]; tubocurarine [PMID 12588870]; valproic acid [PMID 17183730, 23179753, 24935251, 27188386]; vorinostat [PMID 27188386].
ZFR is in a complex with G3BP1; RORA.